Antagonizing Activin A/p15INK4b Signaling as Therapeutic Strategy for Liver Disease
Antagonizing Activin A/p15INK4b Signaling as Therapeutic Strategy for Liver Disease. Sowmya Mekala, et al. Cells. 2024 Apr;13(7):649. PMC11011318, F7

Mechanisms of NUCC-555-mediated effects in blocking liver fibrosis progression. The present studies showed clear evidence that antagonizing activin A signaling in hepatocytes and HSCs promotes liver regeneration and impairs fibrosis progression. Another pathway, in which activin A directly activates Kupffer cells to secrete of TNF-α and TGF-β1 causing HSC activation [], could also be blocked by NUCC-555. HCs: hepatocytes, HSCs: hepatic stellate cells, KCs: Kupffer cells.

Possible Homo sapiens genes, matched automatically to the figure's text: HLCS, CYCS, INHBA, INHBB, TBCE, FUT1, CDKN2B, MRPL28, SUB1, NXT1, H3P9, SMN1
